1,10-phenanthroline
organism not stated, Comparative Toxicogenomics Database, MeSH C025205

1,10-phenanthroline results in decreased activity of protein:
- NR3C1, SP1 (PMID 2157617)
- MBTPS2 (PMID 21355074)

Interactions in context:
- [1,10-phenanthroline analog binds to Copper] which results in increased degradation of APP protein modified form (PMID 17680773)
- [1,10-phenanthroline binds to Copper] which results in increased degradation of APP protein modified form (PMID 17680773)
- [1,10-phenanthroline binds to Zinc] which results in increased degradation of APP protein modified form (PMID 17680773)

Effects on cell and tissue processes:
- [[Copper binds to phthalic acid binds to 1,10-phenanthroline] which co-treated with imidazole] results in increased hydrogen peroxide catabolic process (PMID 22659117)
- [Manganese binds to phthalic acid binds to 1,10-phenanthroline] which results in increased hydrogen peroxide catabolic process (PMID 22659117)
- [Copper binds to phthalic acid binds to 1,10-phenanthroline] which results in increased removal of superoxide radicals (PMID 22659117)
- [[Copper binds to phthalic acid binds to 1,10-phenanthroline] which results in increased removal of superoxide radicals] which results in increased chemical synthesis of Hydrogen Peroxide (PMID 22659117)
